Participants:
- (2E,6Z)-hexadecadienoyl-CoA [(2E,6Z)-hexadecadienoyl-CoA(4−)]: CHEBI:232761; formula C37H58N7O17P3S, charge -4; SMILES CCCCCCCCC/C=C\CC/C=C/C(=O)SCCNC(=O)CCNC(=O)[C@H](O)C(C)(C)COP(=O)([O-])OP(=O)([O-])OC[C@H]1O[C@@H](n2cnc3c(N)ncnc32)[C@H](O)[C@@H]1OP(=O)([O-])[O-]
- H2O [water]: CHEBI:15377; formula H2O, charge 0; SMILES O
- (3S)-hydroxy-(6Z)-hexadecenoyl-CoA [(3S)-hydroxy-(6Z-hexadecenoyl)-CoA(4−)]: CHEBI:232762; formula C37H60N7O18P3S, charge -4; SMILES CCCCCCCCC/C=C\CC[C@H](O)CC(=O)SCCNC(=O)CCNC(=O)[C@H](O)C(C)(C)COP(=O)([O-])OP(=O)([O-])OC[C@H]1O[C@@H](n2cnc3c(N)ncnc32)[C@H](O)[C@@H]1OP(=O)([O-])[O-]
Reaction SMILES (left to right): CCCCCCCCC/C=C\CC/C=C/C(=O)SCCNC(=O)CCNC(=O)[C@H](O)C(C)(C)COP(=O)([O-])OP(=O)([O-])OC[C@H]1O[C@@H](N2C=NC3=C2N=CN=C3N)[C@H](O)[C@@H]1OP(=O)([O-])[O-].[H]O[H]>>CCCCCCCCC/C=C\CC[C@H](O)CC(=O)SCCNC(=O)CCNC(=O)[C@H](O)C(C)(C)COP(=O)([O-])OP(=O)([O-])OC[C@H]1O[C@@H](N2C=NC3=C2N=CN=C3N)[C@H](O)[C@@H]1OP(=O)([O-])[O-]
Status: preliminary, chemically balanced.

Enzymes curated in Swiss-Prot (4 proteins, 4 organisms):
- Homo sapiens (Human): HADHA, Trifunctional enzyme subunit alpha, mitochondrial (P40939; physiological direction left-to-right; curator inference; PMID:1550553, PMID:38372965, PMID:8135828, PMID:8163672)
- Mus musculus (Mouse): Hadha, Trifunctional enzyme subunit alpha, mitochondrial (Q8BMS1; physiological direction left-to-right; by similarity)
- Rattus norvegicus (Rat): Hadha, Trifunctional enzyme subunit alpha, mitochondrial (Q64428; physiological direction left-to-right; by similarity)
- Sus scrofa (Pig): HADHA, Trifunctional enzyme subunit alpha, mitochondrial (Q29554; physiological direction left-to-right; by similarity)

Literature: PMID:26474213

These participants make up RHEA:83147: (2E,6Z)-hexadecadienoyl-CoA + H2O = (3S)-hydroxy-(6Z)-hexadecenoyl-CoA
Gene Ontology function: GO:0018812 3-hydroxyacyl-CoA dehydratase activity
Comment: Inferred from experimental evidence in parent RHEA:78915.
Specific form of: a long-chain (3S)-3-hydroxy fatty acyl-CoA = a long-chain (2E)-enoyl-CoA + H2O (RHEA:78915)
